# Cerk, ceramide kinase (Mus musculus)

Lipid-related gene in the LIPID MAPS Proteome Database (LMP002842). Gene ID 223753. UniProt Q8K4Q7.

Synonyms: AI848610; D330016D08Rik; mKIAA1646
Map Location: 15 E2 15
EC Number: 2.7.1.138
Catalytic Activity: ATP + ceramide = ADP + ceramide 1-phosphate.
Cofactor: Name=Ca(2+); Xref=ChEBI:CHEBI:29108; Evidence={ECO:0000250};
Cofactor: Name=Mg(2+); Xref=ChEBI:CHEBI:18420; Evidence={ECO:0000250};
Function: Catalyzes specifically the phosphorylation of ceramide to form ceramide 1-phosphate. Acts efficiently on natural and analog ceramides (C6, C8, C16 ceramides, and C8-dihydroceramide), to a lesser extent on C2-ceramide and C6-dihydroceramide, but not on other lipids, such as various sphingosines (By similarity). {ECO:0000250}.
Similarity: Contains 1 DAGKc domain. {ECO:0000255 PROSITE- ProRule:PRU00783}.
Subcellular Location: Cytoplasm {ECO:0000250}. Membrane {ECO:0000250}; Peripheral membrane protein {ECO:0000250}.
Tissue Specificity: High level expression in heart, brain and testis; low expression in spleen, liver and lung; not detected in skeletal muscle.
KEGG pathways: Sphingolipid metabolism
Reactome pathways: Glycosphingolipid metabolism; Sphingolipid metabolism
GO function: ATP binding (IEA); NAD+ kinase activity (IEA); ceramide kinase activity (ISS); diacylglycerol kinase activity (IEA); magnesium ion binding (ISS)
GO process: ceramide metabolic process (ISS); lipid phosphorylation (ISO); protein kinase C-activating G-protein coupled receptor signaling pathway (IEA)
GO component: integral component of membrane (ISS); membrane (ISA); mitochondrion (IDA)
Domains: ATP-NAD kinase-like domain; Diacylglycerol kinase, catalytic domain